RNF135: innate immunity interactions
Curated in InnateDB. Organism: Homo sapiens.

Complex of 3 interactors (physical association). anti tag coimmunoprecipitation, epithelial cell, embryonic kidney cell line, PMID 23950712
Complex of 3 interactors (physical association). anti tag coimmunoprecipitation, epithelial cell, embryonic kidney cell line, PMID 27312109
Complex of 3 interactors (physical association). two hybrid, PMID 19017631; anti tag coimmunoprecipitation, kidney cell line, PMID 19017631; anti bait coimmunoprecipitation, kidney cell line, PMID 19484123; anti tag coimmunoprecipitation, epithelial cell, embryonic kidney cell line, PMID 23950712; affinity chromatography technology, PMID 23950712; affinity chromatography technology, PMID 19484123
Complex of 4 interactors (physical association). anti bait coimmunoprecipitation, epithelial cell, embryonic kidney cell line, PMID 23950712; anti tag coimmunoprecipitation, epithelial cell, hepatoma cell line, PMID 23950712